Pathway figure: Studies related to the role of the Wnt/Beta-catenin signaling pathway in Acute Myeloid Leukemia
Paper: Understanding the Wnt Signaling Pathway in Acute Myeloid Leukemia Stem Cells: A Feasible Key against Relapses. Daniel Láinez-González, et al. Biology (Basel). 2023 May;12(5). PMC10215262, F2
Automatic matches of the figure's words to Homo sapiens gene names (unchecked): WNT1, WNT2B, FOXM1, WNT10B, DKK1, RUNX3, FZD4, SOX17, WIF1, KMT2A

Caption: Studies related to the role of the Wnt/β-catenin signaling pathway in Acute Myeloid Leukemia. (A) In AML, overexpression of ligands, receptors or transcription factors of the Wnt pathway, such as WNT1, WNT2B, WNT10B, FZD4 and LEF-1, entails an antiapoptotic effect. (B) Silencing by promoter hypermethylation of Wnt regulatory genes, such as SFRPs, DKK1, RUNX3, SOX17 or WIF1, can activate the pathway. Deletion of Gsk3β also activates the Wnt pathway. These actions favor aggressive development of AML. (C) The inhibition of Foxm1 in KMT2A-rearranged AML LSCs favors the quiescent state due to the activation of the Wnt signaling pathway
